Polypeptide chain elongation in Oryza sativa subsp. indica (Rice)

Class: Protein biosynthesis

Member: Elongation factor Ts, mitochondrial, gene EFTS, UniProt B8BAI9
  Location: Mitochondrion matrix
  Function: Associates with the EF-Tu.GDP complex and induces the exchange of GDP to GTP. It remains bound to the aminoacyl-tRNA.EF-Tu.GTP complex up to the GTP hydrolysis stage on the ribosome. Participates in mitochondrial translation.
  Evidence for the pathway: by similarity
